glutamyl-tRNA reductase
Rhea reaction RHEA:12344 (part 1 of 2)

Enzyme classification: EC 1.2.1.70, glutamyl-tRNA reductase
Equation: (S)-4-amino-5-oxopentanoate + tRNA(Glu) + NADP(+) = L-glutamyl-tRNA(Glu) + NADPH + H(+)
Participants:
- (S)-4-amino-5-oxopentanoate [(S)-4-amino-5-oxopentanoic acid zwitterion]: CHEBI:57501; formula C5H9NO3, charge 0; SMILES [NH3+][C@H](C=O)CCC(=O)[O-]
- tRNA(Glu): GENERIC:9663; reactive part AMP 3'-end residue (CHEBI:78442)
- NADP(+) [NADP(3−)]: CHEBI:58349; formula C21H25N7O17P3, charge -3; SMILES NC(=O)c1ccc[n+]([C@@H]2O[C@H](COP(=O)([O-])OP(=O)([O-])OC[C@H]3O[C@@H](n4cnc5c(N)ncnc54)[C@H](OP(=O)([O-])[O-])[C@@H]3O)[C@@H](O)[C@H]2O)c1
- L-glutamyl-tRNA(Glu): GENERIC:9680; reactive part 3'-(L-glutamate)adenylyl group (CHEBI:78520)
- NADPH [NADPH(4−)]: CHEBI:57783; formula C21H26N7O17P3, charge -4; SMILES NC(=O)C1=CN([C@@H]2O[C@H](COP(=O)([O-])OP(=O)([O-])OC[C@H]3O[C@@H](n4cnc5c(N)ncnc54)[C@H](OP(=O)([O-])[O-])[C@@H]3O)[C@@H](O)[C@H]2O)C=CC1
- H(+) [hydron]: CHEBI:15378; formula H, charge 1; SMILES [H+]
Reaction SMILES (left to right): [H]C(=O)[C@@H]([NH3+])CCC(=O)[O-].*P(=O)([O-])OC[C@H]1O[C@@H](N2C=NC3=C(N)N=CN=C32)[C@H](O)[C@@H]1O.NC(=O)C1=CC=C[N+]([C@@H]2O[C@H](COP(=O)([O-])OP(=O)([O-])OC[C@H]3O[C@@H](N4C=NC5=C4N=CN=C5N)[C@H](OP(=O)([O-])[O-])[C@@H]3O)[C@@H](O)[C@H]2O)=C1>>*P(=O)([O-])OC[C@H]1O[C@@H](N2C=NC3=C2N=CN=C3N)[C@H](O)[C@@H]1OC(=O)[C@@H]([NH3+])CCC(=O)[O-].NC(=O)C1=CN([C@@H]2O[C@H](COP(=O)([O-])OP(=O)([O-])OC[C@H]3O[C@@H](N4C=NC5=C4N=CN=C5N)[C@H](OP(=O)([O-])[O-])[C@@H]3O)[C@@H](O)[C@H]2O)C=CC1.[H+]
Status: approved, chemically balanced.
Gene Ontology function: GO:0008883 glutamyl-tRNA reductase (NADP+) activity
Cross-references: EcoCyc GLUTRNAREDUCT-RXN; MetaCyc GLUTRNAREDUCT-RXN; KEGG R04109

Enzymes curated in Swiss-Prot (583 proteins, 570 organisms):
- Arabidopsis thaliana (Mouse-ear cress): HEMA1, Glutamyl-tRNA reductase 1, chloroplastic (P42804; experimental; PMID:7908550); HEMA2, Glutamyl-tRNA reductase 2, chloroplastic (P49294); HEMA3, Probable glutamyl-tRNA reductase 3, chloroplastic (Q9SJX1)
- Escherichia coli (strain K12): hemA, Glutamyl-tRNA reductase (P0A6X1; experimental; PMID:12370189)
- Methanothermobacter marburgensis (strain ATCC BAA-927 / DSM 2133 / JCM 14651 / NBRC 100331 / OCM 82 / Marburg) (Methanobacterium thermoautotrophicum): hemA, Glutamyl-tRNA reductase (P42809; experimental; PMID:8831980)
- Acaryochloris marina (strain MBIC 11017): hemA, Glutamyl-tRNA reductase (B0BZF9; by sequence model)
- Acetivibrio thermocellus (strain ATCC 27405 / DSM 1237 / JCM 9322 / NBRC 103400 / NCIMB 10682 / NRRL B-4536 / VPI 7372) (Clostridium thermocellum): hemA, Glutamyl-tRNA reductase (A3DIE8; by sequence model)
- Acidothermus cellulolyticus (strain ATCC 43068 / DSM 8971 / 11B): hemA, Glutamyl-tRNA reductase (A0LRF2; by sequence model)
- Acidovorax sp. (strain JS42): hemA, Glutamyl-tRNA reductase (A1W4B9; by sequence model)
- Acinetobacter baumannii (strain AB0057): hemA, Glutamyl-tRNA reductase (B7I7P6; by sequence model)
- Acinetobacter baumannii (strain AB307-0294): hemA, Glutamyl-tRNA reductase (B7GYQ4; by sequence model)
- Acinetobacter baumannii (strain ACICU): hemA, Glutamyl-tRNA reductase (B2HUM8; by sequence model)
- Acinetobacter baumannii (strain ATCC 17978 / DSM 105126 / CIP 53.77 / LMG 1025 / NCDC KC755 / 5377): hemA, Glutamyl-tRNA reductase (A3M2X7; by sequence model)
- Acinetobacter baumannii (strain AYE): hemA, Glutamyl-tRNA reductase (B0V8H2; by sequence model)
- Acinetobacter baumannii (strain SDF): hemA, Glutamyl-tRNA reductase (B0VTW7; by sequence model)
- Acinetobacter baylyi (strain ATCC 33305 / BD413 / ADP1): hemA, Glutamyl-tRNA reductase (Q6F8J3; by sequence model)
- Actinobacillus pleuropneumoniae serotype 3 (strain JL03): hemA, Glutamyl-tRNA reductase (B0BTQ9; by sequence model)
- Actinobacillus pleuropneumoniae serotype 5b (strain L20): hemA, Glutamyl-tRNA reductase (A3MZC2; by sequence model)
- Actinobacillus pleuropneumoniae serotype 7 (strain AP76): hemA, Glutamyl-tRNA reductase (B3H0R8; by sequence model)
- Actinobacillus succinogenes (strain ATCC 55618 / DSM 22257 / CCUG 43843 / 130Z): hemA, Glutamyl-tRNA reductase (A6VND5; by sequence model)
- Aeromonas hydrophila subsp. hydrophila (strain ATCC 7966 / DSM 30187 / BCRC 13018 / CCUG 14551 / JCM 1027 / KCTC 2358 / NCIMB 9240 / NCTC 8049): hemA, Glutamyl-tRNA reductase (A0KMZ9; by sequence model)
- Aeromonas salmonicida (strain A449): hemA, Glutamyl-tRNA reductase (A4SK63; by sequence model)
- Aeropyrum pernix (strain ATCC 700893 / DSM 11879 / JCM 9820 / NBRC 100138 / K1): hemA, Glutamyl-tRNA reductase (Q9Y9J2; by sequence model)
- Akkermansia muciniphila (strain ATCC BAA-835 / DSM 22959 / JCM 33894 / BCRC 81048 / CCUG 64013 / CIP 107961 / Muc): hemA, Glutamyl-tRNA reductase (B2ULP2; by sequence model)
- Albidiferax ferrireducens (strain ATCC BAA-621 / DSM 15236 / T118) (Rhodoferax ferrireducens): hemA, Glutamyl-tRNA reductase (Q21YY8; by sequence model)
- Alcanivorax borkumensis (strain ATCC 700651 / DSM 11573 / NCIMB 13689 / SK2): hemA, Glutamyl-tRNA reductase (Q0VS78; by sequence model)
- Aliarcobacter butzleri (strain RM4018) (Arcobacter butzleri): hemA, Glutamyl-tRNA reductase (A8ERT8; by sequence model)
- Aliivibrio fischeri (strain ATCC 700601 / ES114) (Vibrio fischeri): hemA, Glutamyl-tRNA reductase (Q5E6T4; by sequence model)
- Aliivibrio fischeri (strain MJ11) (Vibrio fischeri): hemA, Glutamyl-tRNA reductase (B5FBW9; by sequence model)
- Aliivibrio salmonicida (strain LFI1238) (Vibrio salmonicida (strain LFI1238)): hemA, Glutamyl-tRNA reductase (B6EHH4; by sequence model)
- Alkalilimnicola ehrlichii (strain ATCC BAA-1101 / DSM 17681 / MLHE-1): hemA, Glutamyl-tRNA reductase (Q0AC03; by sequence model)
- Alkaliphilus metalliredigens (strain QYMF): hemA, Glutamyl-tRNA reductase (A6TJD3; by sequence model)
- Alkaliphilus oremlandii (strain OhILAs) (Clostridium oremlandii (strain OhILAs)): hemA, Glutamyl-tRNA reductase (A8MGE1; by sequence model)
- Anaeromyxobacter dehalogenans (strain 2CP-C): hemA1, Glutamyl-tRNA reductase 1 (Q2IJD4; by sequence model); hemA2, Glutamyl-tRNA reductase 2 (Q2IKT3; by sequence model)
- Anaeromyxobacter sp. (strain Fw109-5): hemA1, Glutamyl-tRNA reductase 1 (A7HA35; by sequence model); hemA2, Glutamyl-tRNA reductase 2 (A7HBF2; by sequence model)
- Aquifex aeolicus (strain VF5): hemA, Glutamyl-tRNA reductase (O67314; by sequence model)
- Archaeoglobus fulgidus (strain ATCC 49558 / DSM 4304 / JCM 9628 / NBRC 100126 / VC-16): hemA, Glutamyl-tRNA reductase (O28304; by sequence model)
- Aromatoleum aromaticum (strain DSM 19018 / LMG 30748 / EbN1) (Azoarcus sp. (strain EbN1)): hemA, Glutamyl-tRNA reductase (Q5P7G6; by sequence model)
- Arthrobacter sp. (strain FB24): hemA, Glutamyl-tRNA reductase (A0JYN2; by sequence model)
- Azoarcus olearius: hemA, Glutamyl-tRNA reductase (A1K442; by sequence model)
- Bacillus anthracis: hemA, Glutamyl-tRNA reductase (Q81LC5; by sequence model)
- Bacillus anthracis (strain A0248): hemA, Glutamyl-tRNA reductase (C3P9F1; by sequence model)
- Bacillus anthracis (strain CDC 684 / NRRL 3495): hemA, Glutamyl-tRNA reductase (C3L6Z7; by sequence model)
- Bacillus cereus (strain 03BB102): hemA, Glutamyl-tRNA reductase (C1ETR2; by sequence model)
- Bacillus cereus (strain AH187): hemA, Glutamyl-tRNA reductase (B7HQM6; by sequence model)
- Bacillus cereus (strain AH820): hemA, Glutamyl-tRNA reductase (B7JQ59; by sequence model)
- Bacillus cereus (strain ATCC 10987 / NRS 248): hemA, Glutamyl-tRNA reductase (Q72ZW0; by sequence model)
- Bacillus cereus (strain ATCC 14579 / DSM 31 / CCUG 7414 / JCM 2152 / NBRC 15305 / NCIMB 9373 / NCTC 2599 / NRRL B-3711): hemA, Glutamyl-tRNA reductase (Q817Q8; by sequence model)
- Bacillus cereus (strain B4264): hemA, Glutamyl-tRNA reductase (B7HE98; by sequence model)
- Bacillus cereus (strain G9842): hemA, Glutamyl-tRNA reductase (B7IIX7; by sequence model)
- Bacillus cereus (strain Q1): hemA, Glutamyl-tRNA reductase (B9IZ41; by sequence model)
- Bacillus cereus (strain ZK / E33L): hemA, Glutamyl-tRNA reductase (Q633X8; by sequence model)
- Bacillus cytotoxicus (strain DSM 22905 / CIP 110041 / 391-98 / NVH 391-98): hemA, Glutamyl-tRNA reductase (A7GTE7; by sequence model)
- Bacillus licheniformis (strain ATCC 14580 / DSM 13 / JCM 2505 / CCUG 7422 / NBRC 12200 / NCIMB 9375 / NCTC 10341 / NRRL NRS-1264 / Gibson 46): hemA, Glutamyl-tRNA reductase (Q65GJ9; by sequence model)
- Bacillus mycoides (strain KBAB4) (Bacillus weihenstephanensis): hemA, Glutamyl-tRNA reductase (A9VIU0; by sequence model)
- Bacillus pumilus (strain SAFR-032): hemA, Glutamyl-tRNA reductase (A8FFV4; by sequence model)
- Bacillus subtilis (strain 168): hemA, Glutamyl-tRNA reductase (P16618; by sequence model)
- Bacillus thuringiensis (strain Al Hakam): hemA, Glutamyl-tRNA reductase (A0RJ83; by sequence model)
- Bacillus thuringiensis subsp. konkukian (strain 97-27): hemA, Glutamyl-tRNA reductase (Q6HD60; by sequence model)
- Bacillus velezensis (strain DSM 23117 / BGSC 10A6 / LMG 26770 / FZB42) (Bacillus amyloliquefaciens subsp. plantarum): hemA, Glutamyl-tRNA reductase (A7Z7A7; by sequence model)
- Beutenbergia cavernae (strain ATCC BAA-8 / DSM 12333 / CCUG 43141 / JCM 11478 / NBRC 16432 / NCIMB 13614 / HKI 0122): hemA, Glutamyl-tRNA reductase (C5C5B0; by sequence model)
- Bordetella avium (strain 197N): hemA, Glutamyl-tRNA reductase (Q2KZZ5; by sequence model)
- Bordetella bronchiseptica (strain ATCC BAA-588 / NCTC 13252 / RB50) (Alcaligenes bronchisepticus): hemA, Glutamyl-tRNA reductase (Q7WQF0; by sequence model)
- Bordetella parapertussis (strain 12822 / ATCC BAA-587 / NCTC 13253): hemA, Glutamyl-tRNA reductase (Q7WCE4; by sequence model)
- Bordetella pertussis (strain Tohama I / ATCC BAA-589 / NCTC 13251): hemA, Glutamyl-tRNA reductase (Q7VRY3; by sequence model)
- Brevibacillus brevis (strain 47 / JCM 6285 / NBRC 100599): hemA, Glutamyl-tRNA reductase (C0ZAG9; by sequence model)
- Burkholderia ambifaria (strain ATCC BAA-244 / DSM 16087 / CCUG 44356 / LMG 19182 / AMMD) (Burkholderia cepacia (strain AMMD)): hemA, Glutamyl-tRNA reductase (Q0BIP9; by sequence model)
- Burkholderia ambifaria (strain MC40-6): hemA, Glutamyl-tRNA reductase (B1YSD6; by sequence model)
- Burkholderia cenocepacia (strain ATCC BAA-245 / DSM 16553 / LMG 16656 / NCTC 13227 / J2315 / CF5610) (Burkholderia cepacia (strain J2315)): hemA, Glutamyl-tRNA reductase (B4E6U7; by sequence model)
- Burkholderia cenocepacia (strain HI2424): hemA, Glutamyl-tRNA reductase (A0K438; by sequence model)
- Burkholderia lata (strain ATCC 17760 / DSM 23089 / LMG 22485 / NCIMB 9086 / R18194 / 383): hemA, Glutamyl-tRNA reductase (Q39K17; by sequence model)
- Burkholderia mallei (strain ATCC 23344): hemA, Glutamyl-tRNA reductase (Q62DF2; by sequence model)
- Burkholderia mallei (strain NCTC 10229): hemA, Glutamyl-tRNA reductase (A2RYL1; by sequence model)
- Burkholderia mallei (strain NCTC 10247): hemA, Glutamyl-tRNA reductase (A3MFT3; by sequence model)
- Burkholderia mallei (strain SAVP1): hemA, Glutamyl-tRNA reductase (A1UWC8; by sequence model)
- Burkholderia multivorans (strain ATCC 17616 / 249): hemA, Glutamyl-tRNA reductase (A9AJ67; by sequence model)
- Burkholderia orbicola (strain AU 1054): hemA, Glutamyl-tRNA reductase (Q1BSB3; by sequence model)
- Burkholderia orbicola (strain MC0-3): hemA, Glutamyl-tRNA reductase (B1JUS5; by sequence model)
- Burkholderia pseudomallei (strain 1106a): hemA, Glutamyl-tRNA reductase (A3NZS3; by sequence model)
- Burkholderia pseudomallei (strain 1710b): hemA, Glutamyl-tRNA reductase (Q3JN88; by sequence model)
- Burkholderia pseudomallei (strain 668): hemA, Glutamyl-tRNA reductase (A3NE23; by sequence model)
- Burkholderia pseudomallei (strain K96243): hemA, Glutamyl-tRNA reductase (Q63QF1; by sequence model)
- Burkholderia thailandensis (strain ATCC 700388 / DSM 13276 / CCUG 48851 / CIP 106301 / E264): hemA, Glutamyl-tRNA reductase (Q2SUG3; by sequence model)
- Burkholderia vietnamiensis (strain G4 / LMG 22486) (Burkholderia cepacia (strain R1808)): hemA, Glutamyl-tRNA reductase (A4JB51; by sequence model)
- Caldicellulosiruptor bescii (strain ATCC BAA-1888 / DSM 6725 / KCTC 15123 / Z-1320) (Anaerocellum thermophilum): hemA, Glutamyl-tRNA reductase (B9MRJ1; by sequence model)
- Caldicellulosiruptor saccharolyticus (strain ATCC 43494 / DSM 8903 / Tp8T 6331): hemA, Glutamyl-tRNA reductase (A4XK04; by sequence model)
- Caldivirga maquilingensis (strain ATCC 700844 / DSM 13496 / JCM 10307 / IC-167): hemA, Glutamyl-tRNA reductase (A8MAH6; by sequence model)
- Campylobacter concisus (strain 13826): hemA, Glutamyl-tRNA reductase (A7ZD34; by sequence model)
- Campylobacter curvus (strain 525.92): hemA, Glutamyl-tRNA reductase (A7GYU7; by sequence model)
- Campylobacter fetus subsp. fetus (strain 82-40): hemA, Glutamyl-tRNA reductase (A0RNT0; by sequence model)
- Campylobacter hominis (strain ATCC BAA-381 / DSM 21671 / CCUG 45161 / LMG 19568 / NCTC 13146 / CH001A): hemA, Glutamyl-tRNA reductase (A7I1R7; by sequence model)
- Campylobacter jejuni (strain RM1221): hemA, Glutamyl-tRNA reductase (Q5HVM4; by sequence model)
- Campylobacter jejuni subsp. doylei (strain ATCC BAA-1458 / RM4099 / 269.97): hemA, Glutamyl-tRNA reductase (A7H4K0; by sequence model)
- Campylobacter jejuni subsp. jejuni serotype O:2 (strain ATCC 700819 / NCTC 11168): hemA, Glutamyl-tRNA reductase (Q9PHX2; by sequence model)
- Campylobacter jejuni subsp. jejuni serotype O:23/36 (strain 81-176): hemA, Glutamyl-tRNA reductase (A1VYQ1; by sequence model)
- Campylobacter jejuni subsp. jejuni serotype O:6 (strain 81116 / NCTC 11828): hemA, Glutamyl-tRNA reductase (A8FKW5; by sequence model)
- Campylobacter lari (strain RM2100 / D67 / ATCC BAA-1060): hemA, Glutamyl-tRNA reductase (B9KGB2; by sequence model)
- Carboxydothermus hydrogenoformans (strain ATCC BAA-161 / DSM 6008 / Z-2901): hemA, Glutamyl-tRNA reductase (Q3ACT4; by sequence model)
- Cenarchaeum symbiosum (strain A): hemA, Glutamyl-tRNA reductase (A0RXF8; by sequence model)
- Chlamydia abortus (strain DSM 27085 / S26/3) (Chlamydophila abortus): hemA, Glutamyl-tRNA reductase (Q5L782; by sequence model)
- Chlamydia caviae (strain ATCC VR-813 / DSM 19441 / 03DC25 / GPIC) (Chlamydophila caviae): hemA, Glutamyl-tRNA reductase (Q824W1; by sequence model)
- Chlamydia felis (strain Fe/C-56) (Chlamydophila felis): hemA, Glutamyl-tRNA reductase (Q252N9; by sequence model)
- Chlamydia muridarum (strain MoPn / Nigg): hemA, Glutamyl-tRNA reductase (Q9PLR2; by sequence model)
- Chlamydia pneumoniae (Chlamydophila pneumoniae): hemA, Glutamyl-tRNA reductase (Q9Z7J1; by sequence model)
- Chlamydia trachomatis serovar A (strain ATCC VR-571B / DSM 19440 / HAR-13): hemA, Glutamyl-tRNA reductase (Q3KL32; by sequence model)
- Chlamydia trachomatis serovar D (strain ATCC VR-885 / DSM 19411 / UW-3/Cx): hemA, Glutamyl-tRNA reductase (O84669; by sequence model)
- Chlamydia trachomatis serovar L2 (strain ATCC VR-902B / DSM 19102 / 434/Bu): hemA, Glutamyl-tRNA reductase (B0B8N8; by sequence model)
- Chlamydia trachomatis serovar L2b (strain UCH-1/proctitis): hemA, Glutamyl-tRNA reductase (B0BAB7; by sequence model)
- Chlorobaculum parvum (strain DSM 263 / NCIMB 8327) (Chlorobium vibrioforme subsp. thiosulfatophilum): hemA, Glutamyl-tRNA reductase (P28462)
- Chlorobaculum tepidum (strain ATCC 49652 / DSM 12025 / NBRC 103806 / TLS) (Chlorobium tepidum): hemA, Glutamyl-tRNA reductase (Q93ST4; by sequence model)
- Chlorobium chlorochromatii (strain CaD3): hemA, Glutamyl-tRNA reductase (Q3AQF4; by sequence model)
- Chlorobium limicola (strain DSM 245 / NBRC 103803 / 6330): hemA, Glutamyl-tRNA reductase (B3EIN2; by sequence model)
- Chlorobium luteolum (strain DSM 273 / BCRC 81028 / 2530) (Pelodictyon luteolum): hemA, Glutamyl-tRNA reductase (Q3B2Z6; by sequence model)
- Chlorobium phaeobacteroides (strain BS1): hemA, Glutamyl-tRNA reductase (B3EPK1; by sequence model)
- Chlorobium phaeobacteroides (strain DSM 266 / SMG 266 / 2430): hemA, Glutamyl-tRNA reductase (A1BHD5; by sequence model)
- Chlorobium phaeovibrioides (strain DSM 265 / 1930) (Prosthecochloris vibrioformis (strain DSM 265)): hemA, Glutamyl-tRNA reductase (A4SFJ7; by sequence model)
- Chloroflexus aggregans (strain MD-66 / DSM 9485): hemA, Glutamyl-tRNA reductase (B8G817; by sequence model)
- Chloroflexus aurantiacus (strain ATCC 29364 / DSM 637 / Y-400-fl): hemA, Glutamyl-tRNA reductase (B9LKR5; by sequence model)
- Chloroflexus aurantiacus (strain ATCC 29366 / DSM 635 / J-10-fl): hemA, Glutamyl-tRNA reductase (A9WIS2; by sequence model)
- Chloroherpeton thalassium (strain ATCC 35110 / GB-78): hemA, Glutamyl-tRNA reductase (B3QWI0; by sequence model)
- Christiangramia forsetii (strain DSM 17595 / CGMCC 1.15422 / KT0803) (Gramella forsetii): hemA, Glutamyl-tRNA reductase (A0M6C1; by sequence model)
- Chromobacterium violaceum (strain ATCC 12472 / DSM 30191 / JCM 1249 / CCUG 213 / NBRC 12614 / NCIMB 9131 / NCTC 9757 / MK): hemA, Glutamyl-tRNA reductase (Q7P1Y3; by sequence model)
- Chromohalobacter israelensis (strain ATCC BAA-138 / DSM 3043 / CIP 106854 / NCIMB 13768 / 1H11) (Chromohalobacter salexigens): hemA, Glutamyl-tRNA reductase (Q1QXC7; by sequence model)
- Citrifermentans bemidjiense (strain ATCC BAA-1014 / DSM 16622 / JCM 12645 / Bem) (Geobacter bemidjiensis): hemA, Glutamyl-tRNA reductase (B5EBG7; by sequence model)
- Citrobacter koseri (strain ATCC BAA-895 / CDC 4225-83 / SGSC4696): hemA, Glutamyl-tRNA reductase (A8AG01; by sequence model)
- Clavibacter michiganensis subsp. michiganensis (strain NCPPB 382): hemA, Glutamyl-tRNA reductase (A5CNH4; by sequence model)
- Clavibacter sepedonicus (Clavibacter michiganensis subsp. sepedonicus): hemA, Glutamyl-tRNA reductase (B0RBM5; by sequence model)
- Clostridium acetobutylicum (strain ATCC 824 / DSM 792 / JCM 1419 / IAM 19013 / LMG 5710 / NBRC 13948 / NRRL B-527 / VKM B-1787 / 2291 / W): hemA, Glutamyl-tRNA reductase (Q97MU6; by sequence model)
- Clostridium beijerinckii (strain ATCC 51743 / NCIMB 8052) (Clostridium acetobutylicum): hemA, Glutamyl-tRNA reductase (A6LSY3; by sequence model)
- Clostridium botulinum (strain Alaska E43 / Type E3): hemA, Glutamyl-tRNA reductase (B2UXC6; by sequence model)
- Clostridium botulinum (strain Eklund 17B / Type B): hemA, Glutamyl-tRNA reductase (B2TPD9; by sequence model)
- Clostridium kluyveri (strain ATCC 8527 / DSM 555 / NBRC 12016 / NCIMB 10680 / K1): hemA, Glutamyl-tRNA reductase (A5N5Y0; by sequence model)
- Clostridium kluyveri (strain NBRC 12016): hemA, Glutamyl-tRNA reductase (B9DZF9; by sequence model)
- Clostridium novyi (strain NT): hemA, Glutamyl-tRNA reductase (A0Q2B3; by sequence model)
- Clostridium perfringens (strain 13 / Type A): hemA, Glutamyl-tRNA reductase (P0C2E3; by sequence model)
- Clostridium perfringens (strain ATCC 13124 / DSM 756 / JCM 1290 / NCIMB 6125 / NCTC 8237 / Type A): hemA, Glutamyl-tRNA reductase (Q0TQG2; by sequence model)
- Clostridium perfringens (strain SM101 / Type A): hemA, Glutamyl-tRNA reductase (Q0ST14; by sequence model)
- Clostridium tetani (strain Massachusetts / E88): hemA, Glutamyl-tRNA reductase (Q897K9; by sequence model)
- Colwellia psychrerythraea (strain 34H / ATCC BAA-681) (Vibrio psychroerythus): hemA, Glutamyl-tRNA reductase (Q47Y92; by sequence model)
- Corynebacterium aurimucosum (strain ATCC 700975 / DSM 44827 / CIP 107346 / CN-1) (Corynebacterium nigricans): hemA, Glutamyl-tRNA reductase (C3PKG1; by sequence model)
- Corynebacterium diphtheriae (strain ATCC 700971 / NCTC 13129 / Biotype gravis): hemA, Glutamyl-tRNA reductase (Q6NJK1; by sequence model)
- Corynebacterium efficiens (strain DSM 44549 / YS-314 / AJ 12310 / JCM 11189 / NBRC 100395): hemA, Glutamyl-tRNA reductase (Q8FSF8; by sequence model)
- Corynebacterium glutamicum (strain ATCC 13032 / DSM 20300 / JCM 1318 / BCRC 11384 / CCUG 27702 / LMG 3730 / NBRC 12168 / NCIMB 10025 / NRRL B-2784 / 534): hemA, Glutamyl-tRNA reductase (P0C543; by sequence model)
- Corynebacterium glutamicum (strain R): hemA, Glutamyl-tRNA reductase (A4QB58; by sequence model)
- Corynebacterium jeikeium (strain K411): hemA, Glutamyl-tRNA reductase (Q4JSX4; by sequence model)
- Corynebacterium urealyticum (strain ATCC 43042 / DSM 7109): hemA, Glutamyl-tRNA reductase (B1VEJ5; by sequence model)
- Coxiella burnetii (strain Dugway 5J108-111): hemA, Glutamyl-tRNA reductase (A9KGY4; by sequence model)
- Coxiella burnetii (strain RSA 331 / Henzerling II): hemA, Glutamyl-tRNA reductase (A9N9K1; by sequence model)
- Coxiella burnetii (strain RSA 493 / Nine Mile phase I): hemA, Glutamyl-tRNA reductase (P47846; by sequence model)
- Crocosphaera subtropica (strain ATCC 51142 / BH68) (Cyanothece sp. (strain ATCC 51142)): hemA, Glutamyl-tRNA reductase (B1WQ09; by sequence model)
- Cronobacter sakazakii (strain ATCC BAA-894) (Enterobacter sakazakii): hemA, Glutamyl-tRNA reductase (A7MKC0; by sequence model)
- Cucumis sativus (Cucumber): HEMA2, Glutamyl-tRNA reductase 2, chloroplastic (P49295); HEMA1, Glutamyl-tRNA reductase 1, chloroplastic (P93111)
- Cupriavidus metallidurans (strain ATCC 43123 / DSM 2839 / NBRC 102507 / CH34) (Ralstonia metallidurans): hemA, Glutamyl-tRNA reductase (Q1LIF4; by sequence model)
- Cupriavidus necator (strain ATCC 17699 / DSM 428 / KCTC 22496 / NCIMB 10442 / H16 / Stanier 337) (Ralstonia eutropha): hemA, Glutamyl-tRNA reductase (Q0K6G3; by sequence model)
- Cupriavidus pinatubonensis (strain JMP 134 / LMG 1197) (Cupriavidus necator (strain JMP 134)): hemA, Glutamyl-tRNA reductase (Q46WT0; by sequence model)
- Cutibacterium acnes (strain DSM 16379 / KPA171202) (Propionibacterium acnes): hemA, Glutamyl-tRNA reductase (Q6AB02; by sequence model)
- Cyanophora paradoxa: hemA, Glutamyl-tRNA reductase (P48077; by sequence model)
- Cyanothece sp. (strain PCC 7425 / ATCC 29141): hemA, Glutamyl-tRNA reductase (B8HR03; by sequence model)
- Cytophaga hutchinsonii (strain ATCC 33406 / DSM 1761 / CIP 103989 / NBRC 15051 / NCIMB 9469 / D465): hemA, Glutamyl-tRNA reductase (Q11Y93; by sequence model)
- Dechloromonas aromatica (strain RCB): hemA, Glutamyl-tRNA reductase (Q479R3; by sequence model)
- Deinococcus geothermalis (strain DSM 11300 / CIP 105573 / AG-3a): hemA, Glutamyl-tRNA reductase (Q1IWG2; by sequence model)
- Deinococcus radiodurans (strain ATCC 13939 / DSM 20539 / JCM 16871 / CCUG 27074 / LMG 4051 / NBRC 15346 / NCIMB 9279 / VKM B-1422 / R1): hemA, Glutamyl-tRNA reductase (Q9RRE5; by sequence model)
- Desulfatibacillum aliphaticivorans: hemA, Glutamyl-tRNA reductase (B8FLI1; by sequence model)
- Desulfitobacterium hafniense (strain DSM 10664 / DCB-2): hemA, Glutamyl-tRNA reductase (B8G2M3; by sequence model)
- Desulfitobacterium hafniense (strain Y51): hemA, Glutamyl-tRNA reductase (Q24VC7; by sequence model)
- Desulforamulus reducens (strain ATCC BAA-1160 / DSM 100696 / MI-1) (Desulfotomaculum reducens): hemA, Glutamyl-tRNA reductase (A4J6H8; by sequence model)
- Desulforudis audaxviator (strain MP104C): hemA, Glutamyl-tRNA reductase (B1I4J1; by sequence model)
- Desulfotalea psychrophila (strain LSv54 / DSM 12343): hemA, Glutamyl-tRNA reductase (Q6AIM2; by sequence model)
- Desulfovibrio desulfuricans (strain ATCC 27774 / DSM 6949 / MB): hemA, Glutamyl-tRNA reductase (B8IZD9; by sequence model)
- Dichelobacter nodosus (strain VCS1703A): hemA, Glutamyl-tRNA reductase (A5EWV4; by sequence model)
- Ectopseudomonas mendocina (strain ymp) (Pseudomonas mendocina): hemA, Glutamyl-tRNA reductase (A4XR60; by sequence model)
- Edwardsiella ictaluri (strain 93-146): hemA, Glutamyl-tRNA reductase (C5B813; by sequence model)
- Enterobacter sp. (strain 638): hemA, Glutamyl-tRNA reductase (A4WBC7; by sequence model)
- Erwinia tasmaniensis (strain DSM 17950 / CFBP 7177 / CIP 109463 / NCPPB 4357 / Et1/99): hemA, Glutamyl-tRNA reductase (B2VEH8; by sequence model)
- Escherichia coli (strain 55989 / EAEC): hemA, Glutamyl-tRNA reductase (B7LGX1; by sequence model)
- Escherichia coli (strain ATCC 8739 / DSM 1576 / NBRC 3972 / NCIMB 8545 / WDCM 00012 / Crooks): hemA, Glutamyl-tRNA reductase (B1IU83; by sequence model)
- Escherichia coli (strain K12 / DH10B): hemA, Glutamyl-tRNA reductase (B1XAQ1; by sequence model)
- Escherichia coli (strain K12 / MC4100 / BW2952): hemA, Glutamyl-tRNA reductase (C4ZTQ1; by sequence model)
- Escherichia coli (strain SE11): hemA, Glutamyl-tRNA reductase (B6I9S5; by sequence model)
- Escherichia coli (strain SMS-3-5 / SECEC): hemA, Glutamyl-tRNA reductase (B1LH90; by sequence model)
- Escherichia coli (strain UTI89 / UPEC): hemA, Glutamyl-tRNA reductase (Q1RCM8; by sequence model)
- Escherichia coli O127:H6 (strain E2348/69 / EPEC): hemA, Glutamyl-tRNA reductase (B7UQ98; by sequence model)
- Escherichia coli O139:H28 (strain E24377A / ETEC): hemA, Glutamyl-tRNA reductase (A7ZKY4; by sequence model)
- Escherichia coli O157:H7: hemA, Glutamyl-tRNA reductase (P0A6X2; by sequence model)
- Escherichia coli O157:H7 (strain EC4115 / EHEC): hemA, Glutamyl-tRNA reductase (B5YXM8; by sequence model)
- Escherichia coli O17:K52:H18 (strain UMN026 / ExPEC): hemA, Glutamyl-tRNA reductase (B7N421; by sequence model)
- Escherichia coli O1:K1 / APEC: hemA, Glutamyl-tRNA reductase (A1AAD7; by sequence model)
- Escherichia coli O45:K1 (strain S88 / ExPEC): hemA, Glutamyl-tRNA reductase (B7MKB2; by sequence model)
- Escherichia coli O6:H1 (strain CFT073 / ATCC 700928 / UPEC): hemA, Glutamyl-tRNA reductase (Q8FI03; by sequence model)
- Escherichia coli O6:K15:H31 (strain 536 / UPEC): hemA, Glutamyl-tRNA reductase (Q0TIG0; by sequence model)
- Escherichia coli O7:K1 (strain IAI39 / ExPEC): hemA, Glutamyl-tRNA reductase (B7NUX6; by sequence model)
- Escherichia coli O8 (strain IAI1): hemA, Glutamyl-tRNA reductase (B7LXC5; by sequence model)
- Escherichia coli O81 (strain ED1a): hemA, Glutamyl-tRNA reductase (B7MTZ4; by sequence model)
- Escherichia coli O9:H4 (strain HS): hemA, Glutamyl-tRNA reductase (A7ZZE6; by sequence model)
- Escherichia fergusonii (strain ATCC 35469 / DSM 13698 / CCUG 18766 / IAM 14443 / JCM 21226 / LMG 7866 / NBRC 102419 / NCTC 12128 / CDC 0568-73): hemA, Glutamyl-tRNA reductase (B7LSI0; by sequence model)
- Exiguobacterium artemiae (strain DSM 17290 / CCUG 55495 / CIP 109462 / JCM 13490 / 255-15) (Exiguobacterium sibiricum): hemA, Glutamyl-tRNA reductase (B1YJV2; by sequence model)
- Exiguobacterium sp. (strain ATCC BAA-1283 / AT1b): hemA, Glutamyl-tRNA reductase (C4L4J5; by sequence model)
- Flavobacterium johnsoniae (strain ATCC 17061 / DSM 2064 / JCM 8514 / BCRC 14874 / CCUG 350202 / NBRC 14942 / NCIMB 11054 / UW101) (Cytophaga johnsonae): hemA2, Glutamyl-tRNA reductase 2 (A5FDF9; by sequence model); hemA1, Glutamyl-tRNA reductase 1 (A5FLE3; by sequence model)
- Flavobacterium psychrophilum (strain ATCC 49511 / DSM 21280 / CIP 103535 / JIP02/86): hemA, Glutamyl-tRNA reductase (A6GVP1; by sequence model)
- Francisella philomiragia subsp. philomiragia (strain ATCC 25017 / CCUG 19701 / FSC 153 / O#319-036): hemA, Glutamyl-tRNA reductase (B0TX36; by sequence model)
- Francisella tularensis subsp. holarctica (strain FTNF002-00 / FTA): hemA, Glutamyl-tRNA reductase (A7NE97; by sequence model)
- Francisella tularensis subsp. holarctica (strain LVS): hemA, Glutamyl-tRNA reductase (Q2A1P9; by sequence model)
- Francisella tularensis subsp. holarctica (strain OSU18): hemA, Glutamyl-tRNA reductase (Q0BKE7; by sequence model)
- Francisella tularensis subsp. mediasiatica (strain FSC147): hemA, Glutamyl-tRNA reductase (B2SFF5; by sequence model)
- Francisella tularensis subsp. novicida (strain ATCC 15482 / CCUG 33449 / U112): hemA, Glutamyl-tRNA reductase (A0Q845; by sequence model)
- Francisella tularensis subsp. tularensis (strain FSC 198): hemA, Glutamyl-tRNA reductase (Q14JR2; by sequence model)
- Francisella tularensis subsp. tularensis (strain SCHU S4 / Schu 4): hemA, Glutamyl-tRNA reductase (Q5NIA9; by sequence model)
- Francisella tularensis subsp. tularensis (strain WY96-3418): hemA, Glutamyl-tRNA reductase (A4IWC0; by sequence model)
- Frankia alni (strain DSM 45986 / CECT 9034 / ACN14a): hemA, Glutamyl-tRNA reductase (Q0RS17; by sequence model)
- Frankia casuarinae (strain DSM 45818 / CECT 9043 / HFP020203 / CcI3): hemA, Glutamyl-tRNA reductase (Q2JFS1; by sequence model)
- Fusobacterium nucleatum subsp. nucleatum (strain ATCC 25586 / DSM 15643 / BCRC 10681 / CIP 101130 / JCM 8532 / KCTC 2640 / LMG 13131 / VPI 4355): hemA, Glutamyl-tRNA reductase (Q8R687; by sequence model)
- Geobacillus kaustophilus (strain HTA426): hemA, Glutamyl-tRNA reductase (Q5KWK4; by sequence model)
- Geobacillus thermodenitrificans (strain NG80-2): hemA, Glutamyl-tRNA reductase (A4IRG7; by sequence model)
- Geobacter metallireducens (strain ATCC 53774 / DSM 7210 / GS-15): hemA, Glutamyl-tRNA reductase (Q39QM8; by sequence model)
- Geobacter sp. (strain M21): hemA, Glutamyl-tRNA reductase (C6DYY7; by sequence model)
- Geobacter sulfurreducens (strain ATCC 51573 / DSM 12127 / PCA): hemA, Glutamyl-tRNA reductase (Q747I2; by sequence model)
- Geotalea daltonii (strain DSM 22248 / JCM 15807 / FRC-32) (Geobacter daltonii): hemA, Glutamyl-tRNA reductase (B9M417; by sequence model)
- Geotalea uraniireducens (strain Rf4) (Geobacter uraniireducens): hemA, Glutamyl-tRNA reductase (A5GCW3; by sequence model)
- Glaesserella parasuis serovar 5 (strain SH0165) (Haemophilus parasuis): hemA, Glutamyl-tRNA reductase (B8F4X6; by sequence model)
- Gloeobacter violaceus (strain ATCC 29082 / PCC 7421): hemA, Glutamyl-tRNA reductase (Q7NLA8; by sequence model)
- Gloeothece citriformis (strain PCC 7424) (Cyanothece sp. (strain PCC 7424)): hemA, Glutamyl-tRNA reductase (B7KI42; by sequence model)
- Hahella chejuensis (strain KCTC 2396): hemA, Glutamyl-tRNA reductase (Q2SL96; by sequence model)
- Halalkalibacterium halodurans (strain ATCC BAA-125 / DSM 18197 / FERM 7344 / JCM 9153 / C-125) (Bacillus halodurans): hemA, Glutamyl-tRNA reductase (Q9K8F8; by sequence model)
- Haloarcula marismortui (strain ATCC 43049 / DSM 3752 / JCM 8966 / VKM B-1809) (Halobacterium marismortui): hemA, Glutamyl-tRNA reductase (Q5V1I8; by sequence model)
- Halobacterium salinarum (strain ATCC 29341 / DSM 671 / R1): hemA, Glutamyl-tRNA reductase (B0R6C0; by sequence model)
- Halobacterium salinarum (strain ATCC 700922 / JCM 11081 / NRC-1) (Halobacterium halobium): hemA, Glutamyl-tRNA reductase (Q9HP72; by sequence model)
- Haloquadratum walsbyi (strain DSM 16790 / HBSQ001): hemA, Glutamyl-tRNA reductase (Q18F28; by sequence model)
- Halorhodospira halophila (strain DSM 244 / SL1) (Ectothiorhodospira halophila (strain DSM 244 / SL1)): hemA, Glutamyl-tRNA reductase (A1WVQ7; by sequence model)
- Helicobacter acinonychis (strain Sheeba): hemA, Glutamyl-tRNA reductase (Q17W63; by sequence model)
- Helicobacter hepaticus (strain ATCC 51449 / 3B1): hemA, Glutamyl-tRNA reductase (Q7VFF1; by sequence model)
- Helicobacter pylori (strain ATCC 700392 / 26695) (Campylobacter pylori): hemA, Glutamyl-tRNA reductase (P56125; by sequence model)
- Helicobacter pylori (strain DSM 105292 / G27): hemA, Glutamyl-tRNA reductase (B5ZA06; by sequence model)
- Helicobacter pylori (strain HPAG1): hemA, Glutamyl-tRNA reductase (Q1CUR3; by sequence model)
- Helicobacter pylori (strain J99 / ATCC 700824) (Campylobacter pylori J99): hemA, Glutamyl-tRNA reductase (Q9ZMJ5; by sequence model)
- Helicobacter pylori (strain P12): hemA, Glutamyl-tRNA reductase (B6JKH0; by sequence model)
- Helicobacter pylori (strain Shi470): hemA, Glutamyl-tRNA reductase (B2US71; by sequence model)
- Heliobacterium mobile (Heliobacillus mobilis): hemA, Glutamyl-tRNA reductase (Q9ZGG6; by sequence model)
- Herminiimonas arsenicoxydans: hemA, Glutamyl-tRNA reductase (A4G1N3; by sequence model)
- Herpetosiphon aurantiacus (strain ATCC 23779 / DSM 785 / 114-95): hemA, Glutamyl-tRNA reductase (A9B543; by sequence model)
- Histophilus somni (strain 129Pt) (Haemophilus somnus): hemA, Glutamyl-tRNA reductase (Q0I3Q6; by sequence model)
- Histophilus somni (strain 2336) (Haemophilus somnus): hemA, Glutamyl-tRNA reductase (B0UU02; by sequence model)
- Hordeum vulgare (Barley): HEMA3, Glutamyl-tRNA reductase 3, chloroplastic (O65796); HEMA1, Glutamyl-tRNA reductase 1, chloroplastic (Q42843); HEMA2, Glutamyl-tRNA reductase 2 (Q96563)
- Hydrogenovibrio crunogenus (strain DSM 25203 / XCL-2) (Thiomicrospira crunogena): hemA, Glutamyl-tRNA reductase (Q31IN7; by sequence model)
- Hyperthermus butylicus (strain DSM 5456 / JCM 9403 / PLM1-5): hemA, Glutamyl-tRNA reductase (A2BJB7; by sequence model)
- Idiomarina loihiensis (strain ATCC BAA-735 / DSM 15497 / L2-TR): hemA, Glutamyl-tRNA reductase (Q5QV08; by sequence model)
- Ignicoccus hospitalis (strain KIN4/I / DSM 18386 / JCM 14125): hemA, Glutamyl-tRNA reductase (A8A9U3; by sequence model)
- Janthinobacterium sp. (strain Marseille) (Minibacterium massiliensis): hemA, Glutamyl-tRNA reductase (A6SUF7; by sequence model)
- Kineococcus radiotolerans (strain ATCC BAA-149 / DSM 14245 / SRS30216): hemA, Glutamyl-tRNA reductase (A6W5L7; by sequence model)
- Klebsiella pneumoniae subsp. pneumoniae (strain ATCC 700721 / MGH 78578): hemA, Glutamyl-tRNA reductase (A6TAP0; by sequence model)
- Klebsiella variicola (strain 342) (Klebsiella pneumoniae): hemA, Glutamyl-tRNA reductase (B5XW50; by sequence model)
- Kocuria rhizophila (strain ATCC 9341 / DSM 348 / NBRC 103217 / DC2201): hemA, Glutamyl-tRNA reductase (B2GL19; by sequence model)
- Koribacter versatilis (strain Ellin345): hemA2, Glutamyl-tRNA reductase 2 (Q1INI5; by sequence model); hemA1, Glutamyl-tRNA reductase 1 (Q1ITN7; by sequence model)
- Lachnoclostridium phytofermentans (strain ATCC 700394 / DSM 18823 / ISDg) (Clostridium phytofermentans): hemA1, Glutamyl-tRNA reductase 1 (A9KP81; by sequence model); hemA2, Glutamyl-tRNA reductase 2 (A9KSC2; by sequence model)
- Lawsonia intracellularis (strain PHE/MN1-00): hemA, Glutamyl-tRNA reductase (Q1MRJ8; by sequence model)
- Legionella pneumophila (strain Corby): hemA, Glutamyl-tRNA reductase (A5IED6; by sequence model)
- Legionella pneumophila (strain Lens): hemA, Glutamyl-tRNA reductase (Q5WUB2; by sequence model)
- Legionella pneumophila (strain Paris): hemA, Glutamyl-tRNA reductase (Q5X2V4; by sequence model)
- Legionella pneumophila subsp. pneumophila (strain Philadelphia 1 / ATCC 33152 / DSM 7513): hemA, Glutamyl-tRNA reductase (Q5ZT30; by sequence model)
- Leifsonia xyli subsp. xyli (strain CTCB07): hemA, Glutamyl-tRNA reductase (Q6AHF6; by sequence model)
- Limosilactobacillus reuteri (strain DSM 20016) (Lactobacillus reuteri): hemA, Glutamyl-tRNA reductase (A5VM68; by sequence model)
- Limosilactobacillus reuteri subsp. reuteri (strain JCM 1112) (Lactobacillus reuteri): hemA, Glutamyl-tRNA reductase (B2G9H5; by sequence model)
- Listeria innocua serovar 6a (strain ATCC BAA-680 / CLIP 11262): hemA, Glutamyl-tRNA reductase (Q92BF7; by sequence model)
- Listeria monocytogenes serotype 4a (strain HCC23): hemA, Glutamyl-tRNA reductase (B8DHJ1; by sequence model)
- Listeria monocytogenes serotype 4b (strain CLIP80459): hemA, Glutamyl-tRNA reductase (C1KVK4; by sequence model)
- Listeria monocytogenes serotype 4b (strain F2365): hemA, Glutamyl-tRNA reductase (Q71ZB1; by sequence model)
- Listeria monocytogenes serovar 1/2a (strain ATCC BAA-679 / EGD-e): hemA, Glutamyl-tRNA reductase (Q8Y6X4; by sequence model)
- Listeria welshimeri serovar 6b (strain ATCC 35897 / DSM 20650 / CCUG 15529 / CIP 8149 / NCTC 11857 / SLCC 5334 / V8): hemA, Glutamyl-tRNA reductase (A0AJ06; by sequence model)
- Lysinibacillus sphaericus (strain C3-41): hemA, Glutamyl-tRNA reductase (B1HVD8; by sequence model)
- Macrococcoides caseolyticum (strain JCSC5402) (Macrococcus caseolyticus): hemA, Glutamyl-tRNA reductase (B9E745; by sequence model)
- Magnetococcus marinus (strain ATCC BAA-1437 / JCM 17883 / MC-1): hemA, Glutamyl-tRNA reductase (A0LDT6; by sequence model)
- Mannheimia succiniciproducens (strain KCTC 0769BP / MBEL55E): hemA, Glutamyl-tRNA reductase (Q65SX9; by sequence model)
- Maridesulfovibrio salexigens (strain ATCC 14822 / DSM 2638 / NCIMB 8403 / VKM B-1763) (Desulfovibrio salexigens): hemA, Glutamyl-tRNA reductase (C6BV55; by sequence model)
- Marinobacter nauticus (strain ATCC 700491 / DSM 11845 / VT8) (Marinobacter aquaeolei): hemA, Glutamyl-tRNA reductase (A1U368; by sequence model)
- Marinomonas sp. (strain MWYL1): hemA, Glutamyl-tRNA reductase (A6W1C3; by sequence model)
- Metallosphaera sedula (strain ATCC 51363 / DSM 5348 / JCM 9185 / NBRC 15509 / TH2): hemA, Glutamyl-tRNA reductase (A4YD89; by sequence model)
- Methanobrevibacter smithii (strain ATCC 35061 / DSM 861 / OCM 144 / PS): hemA, Glutamyl-tRNA reductase (A5ULU4; by sequence model)
- Methanocaldococcus jannaschii (strain ATCC 43067 / DSM 2661 / JAL-1 / JCM 10045 / NBRC 100440) (Methanococcus jannaschii): hemA, Glutamyl-tRNA reductase (Q60172; by sequence model)
- Methanocella arvoryzae (strain DSM 22066 / NBRC 105507 / MRE50): hemA, Glutamyl-tRNA reductase (Q0W5T5; by sequence model)
- Methanococcoides burtonii (strain DSM 6242 / NBRC 107633 / OCM 468 / ACE-M): hemA, Glutamyl-tRNA reductase (Q12WM5; by sequence model)
- Methanococcus aeolicus (strain ATCC BAA-1280 / DSM 17508 / OCM 812 / Nankai-3): hemA, Glutamyl-tRNA reductase (A6UT22; by sequence model)
- Methanococcus maripaludis (strain C5 / ATCC BAA-1333): hemA, Glutamyl-tRNA reductase (A4G0A1; by sequence model)
